# PhoB regulon

Organism: Sinorhizobium meliloti 2011
Source: CollecTF

Activated targets (1):
- SM2011_c00819: site CTGTCGTTCAGCCGTCAC at NC_020528.1:840246-840263, Alkaline phosphatase reporter assay, EMSA, GUS reporter gene assay, PSSM site search, PMID 16238634

Regulator gene: M4MSP4
